MNXR201690: reaction in the MetaNetX namespace

Reaction: tauro-beta-muricholate (MNXM1370779) [side 1] + 2 Na(+) (MNXM27) [side 1] = tauro-beta-muricholate (MNXM1370779) [side 2] + 2 Na(+) (MNXM27) [side 2]
Mass and charge balanced. Transport between compartments.
Compounds:
- tauro-beta-muricholate (MNXM1370779; chebi:133064), C26H44NO7S, charge -1, SMILES C[C@H](CCC(=O)NCCS(=O)(=O)[O-])[C@H]1CC[C@H]2[C@@H]3[C@@H](O)[C@@H](O)[C@@H]4C[C@H](O)CC[C@]4(C)[C@H]3CC[C@]12C
- Na(+) (MNXM27; chebi:29101), Na, charge 1, SMILES [Na+]

The same reaction in each source database:
- Rhea 72179: tauro-beta-muricholate(out) + 2 Na(+)(out) = tauro-beta-muricholate(in) + 2 Na(+)(in)
